Protoporphyrin-IX biosynthesis in Magnetococcus marinus (strain ATCC BAA-1437 / JCM 17883 / MC-1)

Class: Porphyrin-containing compound metabolism

Sub-pathway: 5-aminolevulinate from L-glutamyl-tRNA(Glu)
Step 1 of 2: Glutamyl-tRNA reductase, gene hemA (Mmc1_3644), UniProt A0LDT6, EC 1.2.1.70
  (S)-4-amino-5-oxopentanoate + tRNA(Glu) + NADP(+) = L-glutamyl-tRNA(Glu) + NADPH + H(+) [RHEA:12344]
  Evidence for the pathway: by sequence model
Step 2 of 2: Glutamate-1-semialdehyde 2,1-aminomutase, gene hemL (Mmc1_0093), UniProt A0L3S9, EC 5.4.3.8
  (S)-4-amino-5-oxopentanoate = 5-aminolevulinate [RHEA:14265]
  Cofactors: pyridoxal 5'-phosphate
  Location: Cytoplasm
  Evidence for the pathway: by sequence model

Sub-pathway: coproporphyrinogen-III from 5-aminolevulinate
Step 4 of 4: Uroporphyrinogen decarboxylase, gene hemE (Mmc1_0025), UniProt A0L3L1, EC 4.1.1.37
  uroporphyrinogen III + 4 H(+) = coproporphyrinogen III + 4 CO2 [RHEA:19865]
  Location: Cytoplasm
  Function: Catalyzes the decarboxylation of four acetate groups of uroporphyrinogen-III to yield coproporphyrinogen-III.
  Evidence for the pathway: by sequence model
